V-type proton ATPase subunit E 2 (gene ATP6V1E2, UniProt Q96A05, HMDBP04033, locus 2p21); also called V-ATPase subunit E 2, Vacuolar proton pump subunit E 2

Organism: Homo sapiens
Type: enzyme
General function: Involved in proton-transporting ATPase activity, rotational mechanism
Specific function: Subunit of the peripheral V1 complex of vacuolar ATPase essential for assembly or catalytic function. V-ATPase is responsible for acidifying a variety of intracellular compartments in eukaryotic cells. This isoform is essential for energy coupling involved in acidification of acrosome
Domains: vATP-synt_E (PF01991)

Associated metabolites:
Adenosine triphosphate; ADP; Phosphate; Water

Gene Ontology:
Component: macromolecular complex; protein complex; proton-transporting two-sector atpase complex, catalytic domain
Function: transmembrane transporter activity; substrate-specific transmembrane transporter activity; ion transmembrane transporter activity; cation transmembrane transporter activity; inorganic cation transmembrane transporter activity; monovalent inorganic cation transmembrane transporter activity; hydrogen ion transmembrane transporter activity; proton-transporting atpase activity, rotational mechanism; transporter activity
Process: metabolic process; nitrogen compound metabolic process; cellular nitrogen compound metabolic process; nucleobase, nucleoside, nucleotide and nucleic acid metabolic process; nucleobase, nucleoside and nucleotide metabolic process; nucleoside phosphate metabolic process; nucleotide metabolic process; purine nucleotide metabolic process; purine nucleotide biosynthetic process; atp synthesis coupled proton transport; atp biosynthetic process; purine nucleoside triphosphate biosynthetic process; purine ribonucleoside triphosphate biosynthetic process

References:
PMID 14702039, PMID 15815621, PMID 15489334, PMID 18083107, PMID 12036578